Category: Xp11.22
Organism: Homo sapiens
Source: CancerGeneCensus, chr band

Members (3):
1. KDM5C, SMC1A, SSX2